EC 4.2.1.1: carbonic anhydrase

Other names: carbonate dehydratase; carbonate hydro-lyase; carbonic dehydratase
Class: Lyases (EC 4.-.-.-) > Carbon-oxygen lyases (EC 4.2.-.-) > Hydro-lyases (EC 4.2.1.-)
Reaction catalysed:
- hydrogencarbonate + H(+) = CO2 + H2O
Rhea reactions: hydrogencarbonate + H(+) = CO2 + H2O (RHEA:10748)
Comments:
- The enzyme catalyzes the reversible hydration of dissolved CO2 to carbonic acid, which dissociates to give hydrogencarbonate above neutral pH.
- It is widespread and found in archaea, bacteria, and eukaryotes.
- Three distinct classes exist, and appear to have evolved independently.
- Contains zinc.
Cofactors recorded on its proteins: Zn(2+) (121), Mg(2+) (1), Co(2+) (1)
Pathways recorded on its proteins:
- Photosynthesis; C4 acid pathway (1)
- Alkaloid biosynthesis; tropane alkaloid biosynthesis (1)
- One-carbon metabolism (1)

Swiss-Prot proteins (142 in 76 organisms):
- Acropora millepora (Staghorn coral) (Heteropora millepora): B8V7P3
- Arabidopsis thaliana (Mouse-ear cress): ACA1 (O04846), ACA2 (F4IHR4), ACA3 (Q9FYE3), ACA4 (F4JIK2), ACA5 (F4HUC4), ACA6 (Q9SUB4), ACA7 (Q8L817), ACA8 (Q9FM99), BCA1 (P27140), BCA2 (P42737), BCA3 (Q9ZUC2), BCA4 (Q94CE4), BCA5 (Q94CE3), BCA6 (Q9C6F5)
- Aspergillus nidulans (strain FGSC A4 / ATCC 38163 / CBS 112.46 / NRRL 194 / M139) (Emericella nidulans): AN1805 (Q5BCC5)
- Bacillus subtilis (strain 168): ytiB (O34872), yvdA (O06983)
- Bos taurus (Bovine): CA1 (Q1LZA1), CA2 (P00921), CA3 (Q3SZX4), CA4 (Q95323), CA6 (P18915)
- Caenorhabditis briggsae: bca-1 (A8XKV0)
- Caenorhabditis elegans: bca-1 (Q22460), cah-3 (Q27504), cah-5 (Q10462)
- Candida albicans (strain SC5314 / ATCC MYA-2876) (Yeast): NCE103 (Q5AJ71)
- Canis lupus familiaris (Dog) (Canis familiaris): CA6 (Q865C0)
- Chionodraco hamatus (Antarctic teleost icefish) (Chaenichthys rhinoceratus hamatus): ca1 (P83299)
- Chlamydomonas reinhardtii (Chlamydomonas smithii): CAH1 (P20507), CAH2 (P24258)
- Danio rerio (Zebrafish) (Brachydanio rerio): cahz (Q92051)
- Dioscorea japonica (Japanese yam): dioA3 (A7MAQ2)
- Dioscorea polystachya (Chinese yam): DB3S (Q75N34)
- Dunaliella salina (Green alga) (Protococcus salinus): DCA (P54212)
- Equus caballus (Horse): CA1 (P00917), CA3 (P07450)
- Escherichia coli (strain K12): can (P61517), cynT (P0ABE9)
- Escherichia coli O157:H7: cynT (P0ABF0)
- Flaveria bidentis (Coastal plain yellowtops) (Ethulia bidentis): P46510
- Flaveria brownii (Brown's yellowtops): P46511
- Flaveria linearis (Narrowleaf yellowtops): P46512, P46513
- Flaveria pringlei: P46281
- Gallus gallus (Chicken): CA2 (P07630)
- Geobacillus kaustophilus (strain HTA426): GK2848 (Q5KW03)
- Gorilla gorilla gorilla (Western lowland gorilla): CA1 (Q7M316)
- Haemophilus influenzae (strain ATCC 51907 / DSM 11121 / KW20 / Rd): can (P45148)
- Halothiobacillus neapolitanus (strain ATCC 23641 / DSM 15147 / CIP 104769 / NCIMB 8539 / c2) (Thiobacillus neapolitanus): csoS3 (O85042)
- Helicobacter pylori (strain ATCC 700392 / 26695) (Campylobacter pylori): cynT (O24855)
- Helicobacter pylori (strain J99 / ATCC 700824) (Campylobacter pylori J99): cynT (Q9ZN54)
- Homo sapiens (Human): CA12 (O43570), CA13 (Q8N1Q1), CA14 (Q9ULX7), CA1 (P00915), CA2 (P00918), CA3 (P07451), CA4 (P22748), CA5A (P35218), CA5B (Q9Y2D0), CA6 (P23280), CA7 (P43166), CA9 (Q16790)
- Hordeum vulgare (Barley): P40880
- Hydrogenovibrio crunogenus (strain DSM 25203 / XCL-2) (Thiomicrospira crunogena): csoS3 (Q31HD6)
- Klebsiella pneumoniae: cah (O52535)
- Lobophytum crassum (Soft coral): P84537
- Lottia gigantea (Giant owl limpet): B3A0P2, B3A0Q6
- Macaca mulatta (Rhesus macaque): CA1 (P00916)
- Macaca nemestrina (Pig-tailed macaque): CA1 (P35217)
- Magallana nippona (Iwagaki oyster) (Crassostrea nippona): A0ZSF6, A0ZSF7
- Methanocaldococcus jannaschii (strain ATCC 43067 / DSM 2661 / JAL-1 / JCM 10045 / NBRC 100440) (Methanococcus jannaschii): MJ0304 (Q57752)
- Methanosarcina thermophila (strain ATCC 43570 / DSM 1825 / OCM 12 / VKM B-1830 / TM-1): MSTHT_0588 (P40881)
- Mizuhopecten yessoensis (Japanese scallop) (Patinopecten yessoensis): A0ZSF4, A0ZSF5
- Monodelphis domestica (Gray short-tailed opossum): CA1 (Q8HY33)
- Mus musculus (Mouse): Ca12 (Q8CI85), Ca13 (Q9D6N1), Ca14 (Q9WVT6), Ca15 (Q99N23), Ca1 (P13634), Ca2 (P00920), Ca3 (P16015), Ca4 (Q64444), Ca5a (P23589), Ca5b (Q9QZA0), Ca6 (P18761), Ca7 (Q9ERQ8), Ca9 (Q8VHB5)
- Mycobacterium bovis (strain ATCC BAA-935 / AF2122/97): BQ2027_MB1315 (P64798)
- Mycobacterium tuberculosis (strain ATCC 25618 / H37Rv): mtcA1 (P9WPJ7), mtcA2 (P9WPJ9)
- Mycobacterium tuberculosis (strain CDC 1551 / Oshkosh): mtcA1 (P9WPJ6), mtcA2 (P9WPJ8)
- Mycolicibacterium smegmatis (strain ATCC 700084 / mc(2)155) (Mycobacterium smegmatis): cynT (A0R566)
- Neisseria gonorrhoeae: cah (Q50940)
- Nesocodon mauritianus (Blue Mauritius bellflower) (Wahlenbergia mauritiana): NEC1 (P0DO50)
- Nicotiana langsdorffii x Nicotiana sanderae (Ornamental tobacco): NEC3 (Q84UV8)
- Nicotiana tabacum (Common tobacco): P27141
- Nostoc sp. (strain PCC 7120 / SAG 25.82 / UTEX 2576): ecaA (P94170), ccmM (Q8YYI3), all2909 (Q8YT18)
- Oryctolagus cuniculus (Rabbit): CA12 (Q9MZ30), CA1 (P07452), CA2 (P00919), CA4 (P48283)
- Ovis aries (Sheep): CA1 (P48282), CA2 (P00922), CA6 (P08060)
- Pan troglodytes (Chimpanzee): CA1 (Q7M317)
- Parasynechococcus marenigrum (strain WH8102): csoS3 (Q7TTT8)
- Pectobacterium atrosepticum (strain SCRI 1043 / ATCC BAA-672) (Erwinia carotovora subsp. atroseptica): cah (Q6DAJ6)
- Pectobacterium carotovorum (Erwinia carotovora): cah (O52538)
- Phlegmariurus tetrastichus (Tropical firmoss) (Lycopodium tetrastichum): CAL3 (P0DXL5)
- Pinctada fucata (Akoya pearl oyster) (Pinctada imbricata fucata): A0ZSF2, Q27908
- Pinctada maxima (Silver-lipped pearl oyster) (White-lipped pearl oyster): Q9NL38, A0ZSF3
- Pisum sativum (Garden pea) (Lathyrus oleraceus): P17067
- Prochlorococcus marinus (strain MIT 9313): csoS3 (Q7V6G1)
- Prochlorococcus marinus subsp. pastoris (strain CCMP1986 / NIES-2087 / MED4): csoS3 (Q7V2C7)
- Pseudaspius hakonensis (Big-scaled redfin) (Tribolodon hakonensis): ca2 (Q8UWA5)
- Pseudomonas aeruginosa (strain ATCC 15692 / DSM 22644 / CIP 104116 / JCM 14847 / LMG 12228 / 1C / PRS 101 / PAO1): cynT (Q9I262)
- Rattus norvegicus (Rat): Ca1 (B0BNN3), Ca2 (P27139), Ca3 (P14141), Ca4 (P48284), Ca5a (P43165), Ca5b (Q66HG6)
- Saccharomyces cerevisiae (strain ATCC 204508 / S288c) (Baker's yeast): NCE103 (P53615)
- Schizosaccharomyces pombe (strain 972 / ATCC 24843) (Fission yeast): nce103 (O94255)
- Shigella flexneri: can (P61518)
- Spinacia oleracea (Spinach): P16016
- Streptococcus thermophilus: P83329
- Sus scrofa (Pig): CA3 (Q5S1S4)
- Synechococcus elongatus (strain ATCC 33912 / PCC 7942 / FACHB-805) (Anacystis nidulans R2): ccaA (P27134)
- Synechocystis sp. (strain ATCC 27184 / PCC 6803 / Kazusa): ccaA (Q54735)
- Thermosynechococcus vestitus (strain NIES-2133 / IAM M-273 / BP-1): ccmM (Q8DKB5)
